RHEA:48520: protein-S-isoprenylcysteine alpha-carbonyl methylesterase

Enzyme classification: EC 3.1.1.n2, protein-S-isoprenylcysteine alpha-carbonyl methylesterase
Equation: [protein]-C-terminal S-[(2E,6E)-farnesyl]-L-cysteine methyl ester + H2O = [protein]-C-terminal S-[(2E,6E)-farnesyl]-L-cysteine + methanol + H(+)
Left side:
- [protein]-C-terminal S-[(2E,6E)-farnesyl]-L-cysteine methyl ester: GENERIC:12126; reactive part C-terminal S-[(2E,6E)-farnesyl]-L-cysteine methyl ester residue (CHEBI:90511)
- H2O [water]: CHEBI:15377; formula H2O, charge 0; SMILES O
Right side:
- [protein]-C-terminal S-[(2E,6E)-farnesyl]-L-cysteine: GENERIC:12125; reactive part C-terminal S-[(2E,6E)-farnesyl]-L-cysteine residue (CHEBI:90510)
- methanol: CHEBI:17790; formula CH4O, charge 0; SMILES CO
- H(+) [hydron]: CHEBI:15378; formula H, charge 1; SMILES [H+]
Reaction SMILES (left to right): *N[C@@H](CSC/C=C(\C)CC/C=C(\C)CCC=C(C)C)C(=O)OC.[H]O[H]>>*N[C@@H](CSC/C=C(\C)CC/C=C(\C)CCC=C(C)C)C(=O)[O-].CO.[H+]
Status: approved, chemically balanced.
Gene Ontology function: GO:0010296 prenylcysteine methylesterase activity
Cross-references: MetaCyc RXN-8409; KEGG R09846

Enzymes curated in Swiss-Prot (6 proteins, 2 organisms):
- Arabidopsis thaliana (Mouse-ear cress): ICMEL2, Probable isoprenylcysteine alpha-carbonyl methylesterase ICMEL2 (Q1PET6; by similarity); ICMEL1, Probable isoprenylcysteine alpha-carbonyl methylesterase ICMEL1 (Q8VYP9; by similarity); ICME, Isoprenylcysteine alpha-carbonyl methylesterase ICME (Q94AS5; experimental; PMID:16870359, PMID:18957507)
- Oryza sativa subsp. japonica (Rice): IMCEL2, Probable isoprenylcysteine alpha-carbonyl methylesterase ICMEL2 (Q5VNW5); IMCEL1, Probable isoprenylcysteine alpha-carbonyl methylesterase ICMEL1 (Q5Z9I2); IMCE, Probable isoprenylcysteine alpha-carbonyl methylesterase ICME (Q6L5F5)

Literature: PMID:16870359
